Text mining of the figure suggests these Homo sapiens genes: TNF, IL1A, IL1B, PPARGC1A, PCK2, AKT1, AKT2, AKT3

Caption: Bicyclol regulates hepatic gluconeogenicactivity mainly through inhibition inflammation and Akt/PGC-1α signal pathway.
Paper: Bicyclol Regulates Hepatic Gluconeogenesis in Rats with Type 2 Diabetes and Non-alcoholic Fatty Liver Disease by Inhibiting Inflammation. Hongxue Li, et al. Front Pharmacol. 2021;12:644129. PMC8175979, F8
Pathway figure: Bicyclol Regulates Hepatic Gluconeogenesis in Rats with Type 2 Diabetes and Non-alcoholic Fatty Liver Disease by Inhibiting Inflammation
